Signaling events mediated by VEGFR1 and VEGFR2
Signed pathway graph from NCI-PID. Organism: Homo sapiens.
Genes (53): AKT1, ARNT, CALM1, CDC42, CTNNB1, EPAS1, FES, FLT1, FLT4, FRS2, FYN, GAB1, GRB10, GRB2, HIF1A, HRAS, HSP90AA1, HSPB1, IQGAP1, KDR, MAP2K3, MAP3K13, MAPK11, NCK1, NEDD4, NOS3, NRP1, NRP2, PDPK1, PLCG1, PRKACA, PRKCA, PRKCB, PTK2, PTK2B, PTPN11, PTPN6, PXN, RAC1, RHOA, ROCK1, S1PR1, SH2D2A, SHB, SHC2, SOS1, SRC, VCL, VEGFA, VEGFB, VEGFC, VHL, YES1

- L-arginine activates or gives rise to (+) NADP; NO; L-citrulline
- NADPH activates or gives rise to (+) NADP; NO; L-citrulline
- O2 activates or gives rise to (+) NADP; NO; L-citrulline
- PI-4-5-P2 activates or gives rise to (+) PI-3-4-5-P3; IP3; DAG
- IP3 activates or gives rise to (+) Ca2+
- Ca2+ activates or gives rise to (+) PRKCA; PRKCB
- PRKCB activates or gives rise to (+) ERK1-2-active
- PRKCB promotes (+) endothelial cell proliferation (process)
- PRKCA activates or gives rise to (+) ERK1-2-active
- PRKCA promotes (+) endothelial cell proliferation (process)
- VEGFR1 homodimer is a complex of FLT1
- GTP activates or gives rise to (+) HRAS/GTP; GDP
- HRAS/GDP activates or gives rise to (+) HRAS/GTP; GDP
- HRAS/GTP promotes (+) MAPKKK cascade (process)
- VEGFA165/NRP2 is a complex of NRP2, VEGFA
- hypoxia activates transcription of (+) KDR; VEGFA homodimer
- EPAS1 activates transcription of (+) KDR
- VEGFR2 homodimer is a complex of KDR
- VEGFR1/2 heterodimer is a complex of KDR, FLT1
- ERK1-2 activates or gives rise to (+) ERK1-2-active
- VEGFR2/3 heterodimer is a complex of KDR, FLT4
- VEGFR2 homodimer/Frs2 is a complex of FRS2, VEGFR2 homodimer
- HIF1A/ARNT activates transcription of (+) VEGFA homodimer
- PAS activates transcription of (+) VEGFA homodimer
- VEGFA145/NRP2 is a complex of VEGFA145, NRP2
- VEGFR2/3 heterodimer/VEGFC homodimer is a complex of VEGFC homodimer, VEGFR2/3 heterodimer
- VHL represses transcription of (-) VEGFA homodimer
- VEGFR2 homodimer/VEGFA homodimer/Frs2 is a complex of VEGFA homodimer, VEGFR2 homodimer/Frs2
- VEGFR2 homodimer/VEGFA homodimer/Frs2/Nck/Pak is a complex of Nck/Pak, VEGFR2 homodimer/VEGFA homodimer/Frs2
- VEGFR2 homodimer/VEGFA homodimer/Frs2/GRB2 is a complex of GRB2, VEGFR2 homodimer/VEGFA homodimer/Frs2
- VEGFR1/2 heterodimer/VEGFA homodimer is a complex of VEGFA homodimer, VEGFR1/2 heterodimer
- VEGFR1/2 heterodimer/VEGFA homodimer activates or gives rise to (+) PI3K; GAB1
- VEGFR2 homodimer/VEGFA homodimer is a complex of VEGFA homodimer, VEGFR2 homodimer, NEDD4, VEGFR2 homodimer/VEGFA homodimer
- VEGFR2 homodimer/VEGFA homodimer activates or gives rise to (+) SHC/GRB2/SOS1; MAPK11; PLCG1; FES; MAP3K13; CDC42
- VEGFR2 homodimer/VEGFA homodimer activates transcription of (+) GRB10; S1P1; NRP1
- VEGFR2 homodimer/VEGFA homodimer/Fyn is a complex of FYN, VEGFR2 homodimer/VEGFA homodimer
- CDC42 activates or gives rise to (+) MAPK11
- VEGFR2 homodimer/VEGFA homodimer/SHP2 is a complex of VEGFR2 homodimer/VEGFA homodimer, SHP2
- MAP3K13 activates or gives rise to (+) MAP2K3
- MAP2K3 activates or gives rise to (+) MAPK11
- VEGFA165/NRP1 is a complex of NRP1, VEGFA
- VEGFA165/NRP1/VEGFR2 homodimer is a complex of VEGFA165/NRP1, VEGFR2 homodimer, VEGFA165/NRP2
- VEGFB/NRP1 is a complex of NRP1, VEGFB
- VEGFR2 homodimer/VEGFA homodimer/TsAd is a complex of TsAd, VEGFR2 homodimer/VEGFA homodimer
- VEGFR2 homodimer/VEGFA homodimer/TsAd promotes (+) actin cytoskeleton reorganization (process)
- VEGFR2 homodimer/VEGFA homodimer/alphav/beta3 Integrin is a complex of alphaV/beta3 Integrin, VEGFR2 homodimer/VEGFA homodimer
- VEGFR2 homodimer/VEGFA homodimer/alphav/beta3 Integrin activates or gives rise to (+) PTK2B
- PTK2B activates or gives rise to (+) FAK
- VEGF/Rho/ROCK1/alphav/beta3 Integrin is a complex of VEGFR2 homodimer/VEGFA homodimer/alphav/beta3 Integrin, alphaV/beta3 Integrin, ROCK1, RHOA, HSP90AA1, VEGFR2 homodimer/VEGFA homodimer
- VEGF/Rho/ROCK1/alphav/beta3 Integrin activates or gives rise to (+) FAK
- VEGFR2 homodimer/VEGFA homodimer/GRB10 is a complex of VEGFR2 homodimer/VEGFA homodimer, GRB10
- VEGFR2 homodimer/VEGFA homodimer/GRB10 promotes (+) MAPKKK cascade (process)
- VEGFR2 homodimer/VEGFA homodimer/GRB10/NEDD4 is a complex of NEDD4, VEGFR2 homodimer/VEGFA homodimer/GRB10
- VEGFR2 homodimer/VEGFA homodimer/SHP1 is a complex of VEGFR2 homodimer/VEGFA homodimer, PTPN6
- PLCG1 activates or gives rise to (+) DAG
- CaM/Ca2+ is a complex of DAG, CALM1, Ca2+
- VEGFR2 homodimer/VEGFA homodimer/NCK1 is a complex of VEGFR2 homodimer/VEGFA homodimer, NCK1
- VEGFR2 homodimer/VEGFA homodimer/Src is a complex of SRC, VEGFR2 homodimer/VEGFA homodimer
- VEGFR2 homodimer/VEGFA homodimer/Src activates or gives rise to (+) FAK
- FAK/Vinculin is a complex of VCL, FAK
- FAK/Vinculin promotes (+) cell migration (process)
- FAK/Paxillin is a complex of PXN, FAK
- FAK/Paxillin promotes (+) cell migration (process)
- VEGFR2 homodimer/VEGFA homodimer/Src/Shb is a complex of VEGFR2 homodimer/VEGFA homodimer/Src, SHB
- VEGFR2 homodimer/VEGFA homodimer/IQGAP1/Rac is a complex of RAC1, IQGAP1, VEGFR2 homodimer/VEGFA homodimer
- VEGFR2 homodimer/VEGFA homodimer/IQGAP1/Rac promotes (+) oxygen and reactive oxygen species metabolic process (process); cell migration (process)
- VEGFR2 homodimer/VEGFA homodimer/IQGAP1/Cadherin/beta catenin is a complex of CTNNB1, VE-Cadherin, IQGAP1, VEGFR2 homodimer/VEGFA homodimer
- VEGFR2 homodimer/VEGFA homodimer/IQGAP1/Cadherin/beta catenin promotes (+) cell migration (process)
- VEGFR2 homodimer/VEGFA homodimer/Sck is a complex of SHC2, VEGFR2 homodimer/VEGFA homodimer
- SHC/GRB2/SOS1 activates or gives rise to (+) GDP; GAB1; SHC/GRB2/SOS1
- PI3K is a complex of GAB1, PI3K
- PI3K activates or gives rise to (+) PI-3-4-5-P3
- PI3K inhibits (-) ERK1-2-active; MAPK11
- MAPK11 activates or gives rise to (+) MAPKA C-alphaP2-3
- MAPK11 promotes (+) platelet activating factor biosynthetic process (process)
- MAPKA C-alphaP2-3 activates or gives rise to (+) HSPB1
- HSPB1 promotes (+) stress fiber formation (process)
- ERK1-2-active promotes (+) platelet activating factor biosynthetic process (process)
- PI-3-4-5-P3 activates or gives rise to (+) PI3K/GAB1; AKT1; PDPK1
- PDPK1 activates or gives rise to (+) AKT1
- PI3K/GAB1 is a complex of FES, VEGFR2 homodimer/VEGFA homodimer/Src/Shb, VEGFR2 homodimer/VEGFA homodimer, GAB1, PI3K
- PI3K/GAB1 activates or gives rise to (+) AKT1
- AKT1 promotes (+) endothelial cell proliferation (process)
- VEGFR2 homodimer/VEGFA homodimer/Yes is a complex of YES1, VEGFR2 homodimer/VEGFA homodimer
- eNOS/Hsp90 is a complex of HSP90AA1, eNOS/Caveolin-1
- eNOS is released or formed from PRKACA, AKT1, CaM/Ca2+, eNOS/Hsp90
- eNOS activates or gives rise to (+) L-citrulline
- VEGFR2 homodimer/VEGFA homodimer/SHP1/eNOS is a complex of eNOS, VEGFR2 homodimer/VEGFA homodimer/SHP1
- VEGFR2 homodimer/VEGFA homodimer/SHP1/eNOS promotes (+) endothelial cell proliferation (process)